Organism: Homo sapiens

Regulation collected from pathway and interaction resources:
- AR (Androgen receptor) regulates transcription of [this gene product] [HTRIdb; PMID 20610535]
- FOXP3 (Forkhead box protein P3) regulates transcription of [this gene product] [HTRIdb; PMID 20554955]

Intercellular roles and location: intracellular

Target: ZNF792
Identifier: Q3KQV3
Protein name: Zinc finger protein 792